cis-1,2-Dihydro-3-ethylcatechol (cpd04114) in ModelSEED biochemistry

formula C8H12O2, charge 0, mass 140.0; SMILES CCC1=CC=C[C@H](O)[C@@H]1O; InChIKey BACDCBUEYBFLFV-JGVFFNPUSA-N

Synonyms: cis-2,3-Dihydroxy-2,3-dihydroethylbenzene; cis-2,3-dihydroxy-2,3-dihydro-ethylbenzene; cis-2,3-dihydroxy-2,3-dihydroethylbenzene; cis-3-Ethyl-cyclohexa-3,5-diene-1,2-diol; cis-3-ethyl-cyclohexa-3,5-diene-1,2-diol; rel-(1R,2S)-3-ethylcyclohexa-3,5-diene-1,2-diol

KEGG C06727; MetaCyc CIS-12-DIHYDRO-3-ETHYLCATECHOL; ChEBI 16843

Formed in:
- NADH + O2 + H+ + Ethylenzene => NAD + cis-1,2-Dihydro-3-ethylcatechol (rxn03740, EC 1.14.12.-)
Consumed in:
- NAD + cis-1,2-Dihydro-3-ethylcatechol => NADH + H+ + 3-Ethylcatechol (rxn03624, EC 1.3.1.66)